Organism: Oceanicaulis alexandrii HTCC2633
Source: RegPrecise 3
Regulator type: RNA regulatory element
Size: 3 genes in 1 operons
Method: comparative genomics reconstruction; positions are relative to the first gene's start codon

Regulated operons:
Operon hom-metX2-metB
  Element: TATCCAGATTTGCGC... at -185 (score 21.7)
  hom (OA2633_08279): Homoserine dehydrogenase (EC 1.1.1.3)
  metX2 (OA2633_08274): Homoserine O-acetyltransferase (EC 2.3.1.31)
  metB (OA2633_08269): Cystathionine gamma-synthase (EC 2.5.1.48)

Regulon: SAM_alpha regulon
Biological process: Methionine biosynthesis
Effector: S-adenosylmethionine
Regulator family: RF00521
Regulog: SAM_alpha - Rhodobacterales
